MetaCyc pathway class: Rosmarinate Biosynthesis

ModelSEED biochemistry holds 23 reactions in this class.

Broader classes: Cinnamate Biosynthesis; Phenylpropanoid Derivative Biosynthesis; Secondary Metabolite Biosynthesis

Pathways whose reactions all fall in this class (4):
- 4-hydroxyphenylpyruvate biosynthesis (1 reactions)
- phenylpropanoid biosynthesis, initial reactions (3 reactions)
- rosmarinic acid biosynthesis I (17 reactions)
- rosmarinic acid biosynthesis II (6 reactions)